Organism: Clostridium novyi (strain NT)

Member: Elongation factor P, gene efp (NT01CX_1966), UniProt A0Q087
  Location: Cytoplasm
  Function: Involved in peptide bond synthesis. Stimulates efficient translation and peptide-bond synthesis on native or reconstituted 70S ribosomes in vitro. Probably functions indirectly by altering the affinity of the ribosome for aminoacyl-tRNA, thus increasing their reactivity as acceptors for peptidyl transferase.
  Evidence for the pathway: by sequence model

Pathway: polypeptide chain elongation (protein biosynthesis) in Clostridium novyi (strain NT).
